Isopentenyl diphosphate biosynthesis via DXP pathway in Escherichia coli (strain UTI89 / UPEC)

Class: Isoprenoid biosynthesis

Sub-pathway: isopentenyl diphosphate from 1-deoxy-D-xylulose 5-phosphate
Step 2 of 6: 2-C-methyl-D-erythritol 4-phosphate cytidylyltransferase, gene ispD (UTI89_C3118), UniProt Q1R7U4, EC 2.7.7.60
  2-C-methyl-D-erythritol 4-phosphate + CTP + H(+) = 4-CDP-2-C-methyl-D-erythritol + diphosphate [RHEA:13429]
  Function: Catalyzes the formation of 4-diphosphocytidyl-2-C-methyl-D-erythritol from CTP and 2-C-methyl-D-erythritol 4-phosphate (MEP).
  Evidence for the pathway: by sequence model
Step 3 of 6: 4-diphosphocytidyl-2-C-methyl-D-erythritol kinase, gene ispE (UTI89_C1402), UniProt Q1RCN0, EC 2.7.1.148
  4-CDP-2-C-methyl-D-erythritol + ATP = 4-CDP-2-C-methyl-D-erythritol 2-phosphate + ADP + H(+) [RHEA:18437]
  Function: Catalyzes the phosphorylation of the position 2 hydroxy group of 4-diphosphocytidyl-2C-methyl-D-erythritol.
  Evidence for the pathway: by sequence model
Step 4 of 6: 2-C-methyl-D-erythritol 2,4-cyclodiphosphate synthase, gene ispF (UTI89_C3117), UniProt Q1R7U5, EC 4.6.1.12
  4-CDP-2-C-methyl-D-erythritol 2-phosphate = 2-C-methyl-D-erythritol 2,4-cyclic diphosphate + CMP [RHEA:23864]
  Cofactors: a divalent metal cation
  Function: Involved in the biosynthesis of isopentenyl diphosphate (IPP) and dimethylallyl diphosphate (DMAPP), two major building blocks of isoprenoid compounds. Catalyzes the conversion of 4-diphosphocytidyl-2-C-methyl-D-erythritol 2-phosphate (CDP-ME2P) to 2-C-methyl-D-erythritol 2,4-cyclodiphosphate (ME-CPP) with a corresponding release of cytidine 5-monophosphate (CMP).
  Evidence for the pathway: by sequence model
Step 5 of 6: 4-hydroxy-3-methylbut-2-en-1-yl diphosphate synthase (flavodoxin), gene ispG (UTI89_C2836), UniProt Q1R8L8, EC 1.17.7.3
  (2E)-4-hydroxy-3-methylbut-2-enyl diphosphate + oxidized [flavodoxin] + H2O + 2 H(+) = 2-C-methyl-D-erythritol 2,4-cyclic diphosphate + reduced [flavodoxin] [RHEA:43604]
  Cofactors: [4Fe-4S] cluster
  Evidence for the pathway: by sequence model
Step 6 of 6: 4-hydroxy-3-methylbut-2-enyl diphosphate reductase, gene ispH (UTI89_C0031), UniProt Q1RGH3, EC 1.17.7.4
  isopentenyl diphosphate + 2 oxidized [2Fe-2S]-[ferredoxin] + H2O = (2E)-4-hydroxy-3-methylbut-2-enyl diphosphate + 2 reduced [2Fe-2S]-[ferredoxin] + 2 H(+) [RHEA:24488]
  dimethylallyl diphosphate + 2 oxidized [2Fe-2S]-[ferredoxin] + H2O = (2E)-4-hydroxy-3-methylbut-2-enyl diphosphate + 2 reduced [2Fe-2S]-[ferredoxin] + 2 H(+) [RHEA:24825]
  Cofactors: [4Fe-4S] cluster
  Evidence for the pathway: by sequence model
